2-(4-chloro-2,5-dimethoxyphenyl)-N-((2-methoxyphenyl)methyl)ethanamine
Homo sapiens, Comparative Toxicogenomics Database, MeSH C000601106

Interactions in context:
- CYP1A2 protein results in increased hydroxylation of 2-(4-chloro-2,5-dimethoxyphenyl)-N-((2-methoxyphenyl)methyl)ethanamine (PMID 29277574)
- CYP2B6 protein results in decreased alkylation of 2-(4-chloro-2,5-dimethoxyphenyl)-N-((2-methoxyphenyl)methyl)ethanamine (PMID 29277574)
- CYP2C19 protein results in decreased methylation of 2-(4-chloro-2,5-dimethoxyphenyl)-N-((2-methoxyphenyl)methyl)ethanamine (PMID 29277574)
- CYP2C19 protein results in increased hydroxylation of 2-(4-chloro-2,5-dimethoxyphenyl)-N-((2-methoxyphenyl)methyl)ethanamine (PMID 29277574)
- CYP2C19 protein results in increased oxidation of 2-(4-chloro-2,5-dimethoxyphenyl)-N-((2-methoxyphenyl)methyl)ethanamine (PMID 29277574)
- CYP2C9 protein results in decreased methylation of 2-(4-chloro-2,5-dimethoxyphenyl)-N-((2-methoxyphenyl)methyl)ethanamine (PMID 29277574)
- CYP2D6 protein results in decreased methylation of 2-(4-chloro-2,5-dimethoxyphenyl)-N-((2-methoxyphenyl)methyl)ethanamine (PMID 29277574)
- CYP2D6 protein results in increased hydroxylation of 2-(4-chloro-2,5-dimethoxyphenyl)-N-((2-methoxyphenyl)methyl)ethanamine (PMID 29277574)
- CYP2D6 protein results in increased oxidation of 2-(4-chloro-2,5-dimethoxyphenyl)-N-((2-methoxyphenyl)methyl)ethanamine (PMID 29277574)
- CYP3A4 protein results in decreased alkylation of 2-(4-chloro-2,5-dimethoxyphenyl)-N-((2-methoxyphenyl)methyl)ethanamine (PMID 29277574)
- CYP3A4 protein results in increased hydroxylation of 2-(4-chloro-2,5-dimethoxyphenyl)-N-((2-methoxyphenyl)methyl)ethanamine (PMID 29277574)
